# CDC5L-PRP19 complex

Organism: Homo sapiens
Source: CORUM
Cell line: HeLa cell
Purification: chromatography technology
Reference: PMID 20176811

Subunits (7):
- HSPA8 (heat shock protein family A (Hsp70) member 8): Heat shock cognate 71 kDa protein
- CTNNBL1 (catenin beta like 1): Beta-catenin-like protein 1
- PLRG1 (pleiotropic regulator 1): Pleiotropic regulator 1
- CWC15 (CWC15 spliceosome associated protein): Spliceosome-associated protein CWC15 homolog
- PRPF19 (pre-mRNA processing factor 19): Pre-mRNA-processing factor 19; 4 copies
- CDC5L (cell division cycle 5 like): Cell division cycle 5-like protein
- BCAS2 (BCAS2 pre-mRNA processing factor): Pre-mRNA-splicing factor SPF27

Synonyms: Prp19-CDC5L complex
Functions: mRNA splicing, via spliceosome; nucleus
